Protein complexes predicted from mass spectrometry experiments, hu.MAP 3.0, confidence level 2 of 6 (1 is the highest)
Organism: Homo sapiens
Each line gives the genes, then the name.

LTA, AHCY, MSX2, ANKRD40, C1orf94 -> Complex 07549.1
POLD1, DDX11 -> Complex 07550.1
TDP2, P51784, TCEAL1, SBNO2 -> Complex 07551.1
STUM, TAPT1, RIC3 -> Complex 07552.1
CDRT15, MAP4K5 -> Complex 07553.1
BCL2L11, BAX, BAK1, BCL2L15, BBC3 -> Complex 07554.1
NADK2, STIM2 -> Complex 07555.1
HDDC2, ZDHHC16, PDXP -> Complex 07556.1
NRG1, TMEM39B -> Complex 07557.1
ATP6V0E1, ATP6AP2, AQP5, ATP6V0D1, TCIRG1, KIAA2013, ATP6V0A1, ATP6V0A2 -> Complex 07558.1
VSTM2A, POLM, FKBP11, ACAD8 -> Complex 07559.1
CIB2, TMC1, PARD3B, OSBPL10 -> Complex 07560.1
SAP18, EIF4A3, MAGOH, SNIP1, PNN, CCDC9, RBM8A -> Complex 07561.1
COL1A1, COL1A2, RNF144A -> Complex 07562.1
ZNF33A, TRIM28, ZNF124, ZNF674, KRABD4, KRABD5 -> Complex 07563.1
CDR2, C4orf46, FAM184A -> Complex 07564.1
PER2, CSNK1D, ZNF618, DBNDD1 -> Complex 07565.1
NICOL1, LRRC55 -> Complex 07566.1
AREL1, IL18RAP, PIGA, PIGP, ENTREP3, KCNH2, PIGH, SLC4A11, PIGQ, CYP4F11 -> Complex 07567.1
SLC25A5, SLC7A5 -> Complex 07568.1
SH3PXD2B, WIPF3, WASL, ASAP2, WIPF1, NCK2, NCK1, TNK2, CBLB, PIK3AP1, WIPF2, ARAP1, SEMA6A -> Complex 07569.1
HSP90AA1, HSP90AB1, EDRF1, CDC37L1, UNC45B, TSSK6 -> Complex 07570.1
PSMD9, TRAF5, UNC13B, CCDC40, ANKRD26 -> Complex 07571.1
FOXM1, PRSS48, PDF -> Complex 07572.1
COL4A4, PLOD1, COL14A1, COL4A6 -> Complex 07573.1
NEMF, FOCAD, SERBP1, NOB1 -> Complex 07574.1
GP5, ATP12A, CLN3, UBIAD1 -> Complex 07575.1
HELZ, ERF, CELA1 -> Complex 07576.1
P68431, UBR7 -> Complex 07577.1
GABBR2, EPHB3, CEACAM21, LRRC24, LIPH, PODXL2 -> Complex 07578.1
MPI, GUK1, PCK2, TRMT5, FAHD1, ABHD11 -> Complex 07579.1
TMTC4, SLC6A15 -> Complex 07580.1
HNRNPDL, HNRNPR, HNRNPA1, HNRNPL, RBMX, MATR3, HNRNPA3, ILF2, HNRNPA0, HNRNPD, SAFB2, SAFB, ELAVL1, HNRNPUL2, ZNF326, SUGP2, PPHLN1, RBMXL1, ZFR, HNRNPAB, RALY -> Complex 07581.1
R3HDM1, RICTOR, MKNK2 -> Complex 07582.1
GOLGA8A, GJB5, PRR4, HBM, PMEPA1, SNX27 -> Complex 07583.1
ADCYAP1, NUCB2, NUCB1, PRXL2B -> Complex 07584.1
KMT2D, TADA3, ATN1, WDR5, NCOA6, KAT2A, KAT2B, SGF29, RERE -> Complex 07585.1
HS6ST1, APOM -> Complex 07586.1
CDK20, FOXJ1, TBC1D32, MTMR4 -> Complex 07587.1
KRAS, ARAF, BRAF, RAB3GAP1, KSR1 -> Complex 07588.1
